# para-Phenylenediamine
KEGG compound C19499
Also called: 1,4-Benzenediamine

Properties:
  Formula: C6H8N2
  Exact mass: 108.0687
  Mol weight: 108.14

Comment:
  o-Phenylenediamine
  m-Phenylenediamine

Cross-references:
  CAS: 106-50-3
  PubChem: 124490171
